Pathway figure: Possible mechanism of HELQ function in HR and SSA
Paper: HELQ is a dual-function DSB repair enzyme modulated by RPA and RAD51. Roopesh Anand, et al. Nature. 2022;601(7892):268-273. PMC8755542, F10

Caption: HR, In HR, following DSB, 5′ DNA ends are resected by nucleases, which generates RPA-coated 3′ overhangs. RPA is displaced by RAD51 giving rise to presynaptic nucleoprotein filament formation. This RAD51-filament invades homologous DNA duplex through its 3′ end. DNA invasion result in D-loop formation, which is extended by DNA synthesis. If the SDSA pathway is invoked, HELQ can disrupt the D-loop to displace and/or anneal the extended strand with the broken duplex via its helicase and strand annealing activities. Alternatively, in DSBR, the D-loop can be greatly extended and RPA-coated DNA strands in D-loop and second 3′ overhang can be captured by HELQ. During this second-end capture step, HELQ strips RPA from ssDNA and anneals complementary DNA strands together to prime DNA synthesis, restoring the broken DNA and resulting in either crossover or non-crossover products. SSA, similar to HR, longer RPA-coated 3′ overhangs can be captured by HELQ. Post capture, HELQ strips RPA from both ssDNAs and actively anneals the DNA strands together using base-pairing. The remaining flaps are cleaved, and nicks are ligated by specific nuclease and ligases completing the DSB repair reaction.
